Pathway: dTTP biosynthesis
Organism: Mycoplasmopsis synoviae (strain 53) (Mycoplasma synoviae)

Class: Pyrimidine metabolism

Member: Thymidylate synthase, gene thyA (MS53_0398), UniProt Q4A611, EC 2.1.1.45
  dUMP + (6R)-5,10-methylene-5,6,7,8-tetrahydrofolate = 7,8-dihydrofolate + dTMP [RHEA:12104]
  Location: Cytoplasm
  Function: Catalyzes the reductive methylation of 2'-deoxyuridine-5'-monophosphate (dUMP) to 2'-deoxythymidine-5'-monophosphate (dTMP) while utilizing 5,10-methylenetetrahydrofolate (mTHF) as the methyl donor and reductant in the reaction, yielding dihydrofolate (DHF) as a by-product. This enzymatic reaction provides an intracellular de novo source of dTMP, an essential precursor for DNA biosynthesis.
  Evidence for the pathway: by sequence model
